Reaction: 3-O-acetylated rhamnogalacturonan I (CHEBI:137415) + water (CHEBI:15377) => hydron (CHEBI:15378) + acetate (CHEBI:30089) + rhamnogalacturonan I (CHEBI:60174)

Catalytic residues:
- Asn91 (Asn74 in PDB 1pp4 chain A, CATH 3.40.50.1110): electrostatic stabiliser
- Ser26 (Ser9 in PDB 1pp4 chain A, CATH 3.40.50.1110): covalently attached, electrostatic stabiliser, nucleofuge, nucleophile, proton acceptor, proton donor
- Gly59 (Gly42 in PDB 1pp4 chain A, CATH 3.40.50.1110), main-N: electrostatic stabiliser
- Asp209 (Asp192 in PDB 1pp4 chain A, CATH 3.40.50.1110): electrostatic stabiliser, increase basicity
- His212 (His195 in PDB 1pp4 chain A, CATH 3.40.50.1110): proton acceptor, proton donor

Mechanism proposal 1 (rating 2 of 3): Serine-dependent hydrolases catalyse a two-step reaction involving acylation and deacylation, each proceeding via a tetrahedral intermediates. Asp-His both act to activate the nucleophilic serine by providing a proton sink. His195 deprotonates the Ser9 hydroxyl group, concomitantly with the nucleophilic attack of the serine residue on the carbonyl carbon of the substrate, forming a tetrahedral intermediate. This is stabilised by the formation of an oxyanion hole formed by hydrogen bonds to the main chain amides of Ser9 and Gly42, and the side chain amide of Asn74. The positively charged His195 donates a proton to the first leaving group, resulting in the collapse of the tetrahedral intermediate and the formation of the covalent acyl-enzyme intermediate. An incoming water molecule is deprotonated by His195. The activated water molecule nucleophilically attacks the central carbonyl carbon of the ester bond, hydrolysing the ester bond. This results in the formation and subsequent collapse of a tetrahedral intermediate, leading to the release of the product. The enzyme is regenerated by reprotonation of Ser9 by His195.
Step 1. His195 acts as a general base activating the Ser9 hydroxyl group for nucleophilic attack on the carbonyl carbon. The third component of this catalytic triad- Asp192 acts to increase the basicity of the histidine. The oxyanion intermediate formed is stabilized by the amide group of Gly42 and the side chain amide of Asn74.
Step 2. The tetrahedral intermediate collapses and rhamnogalacturonan is eliminated.
Step 3. His195 activates water for nucleophilic attack and another oxyanion intermediate is formed.
Step 4. The tetrahedral intermediate collapses and Ser9 is eliminated.
Chemical components: bimolecular nucleophilic addition, intermediate terminated, overall product formed, native state of enzyme regenerated, unimolecular elimination by the conjugate base, overall reactant used, intermediate formation, proton transfer
References: (PMID:10801485)

The enzyme is rhamnogalacturonan acetylesterase (EC 3.1.1.86), M-CSA entry 705. Reference protein: rha1 (Q00017) of Aspergillus aculeatus.
Rhamnogalacturonan acetyltransferase (RGAE) is one of a group of enzymes produced by Aspergillus aculeatus to perform the synergistic degradation of rhamnogalacturonan, a complex polysaccharide found in pectic substances that constitute part of the middle lamella and the primary cell wall of higher plants. RGAE catalyses the deacylation of the backbone of rhamnogalacturonan, which is essential for the subsequent action of enzymes that cleave the glycosidic bonds and so degrade the polysaccharide. RGAE is a member of the carbohydrate esterase family 12, performing hydrolysis on an ester bond using a Ser-His-Asp catalytic triad.
